Germline specification from pluripotent stem cells
Germline specification from pluripotent stem cells. Chunmeng Yao, et al. Stem Cell Res Ther. 2022;13:74. PMC8862564, F4

Regulatory pathways and epigenetic modifications related to germline specification. A Regulatory pathways for PGC specification in mice. The BMP4 signaling pathway directly or indirectly activates the WNT signaling pathway, which activates T cells. T cells directly activate Blimp1 and Prdm14. Tcfap2c is a downstream target of Blimp1, enabling PGCs to maintain Blimp1 activity. Prdm14 activates Tfap2C, which enhances the activity of Blimp1, while the expression of Blimp1 activates the expression of Tfap2C. Otx2 functions repressively upstream of PGC transcription factors and is inhibited by the BMP4 and WNT signaling pathways. B Regulatory pathways for PGC specification in humans. The mechanism underlying hPGC specification was distinct from that of mPGC specification. Sox17 plays an important role in hPGC specification. The BMP4 signaling pathway initially activates Sox17, whereas WNT activates Eomes, which further activates Sox17. Sox17 is upstream of Blimp1 in the PGC specification circuit. Blimp1 can be upregulated by Tfap2C, which is upregulated by Sox17 in response to the BMP4 signal. C Epigenetic modifications during the induction from ESCs to PGCLCs in mice and humans

Possible Homo sapiens genes, matched automatically to the figure's text: BMP4, TFAP2C, PRDM14, OTX2, SOX17, EOMES
